Reaction: L-glutamate (MNXM741173) = Poly-gamma-D-glutamate (MNXM93830)
Not balanced or not checked.

The same reaction in each source database:
- ModelSEED: L-Glutamate = Poly-gamma-D-glutamate

Names: R00263

Source identifiers: ModelSEED rxn05793
MetaNetX MNXR135034
